Reaction: 3,3'-diindolylmethane = 2 indole-3-methanol
Not balanced or not checked.
Compounds:
- 3,3'-diindolylmethane (MNXM14466; chebi:50182), C17H14N2, charge 0, SMILES C1=CC=C2C(CC3=CNC4=C3C=CC=C4)=CNC2=C1
- indole-3-methanol (MNXM5182; chebi:24814), C9H9NO, charge 0, SMILES OCC1=CNC2=C1C=CC=C2

The same reaction in each source database:
- ModelSEED: 2 indole-3-carbinol = 3,3'-diindolylmethane

Names: RXNQT-4353.c

Source identifiers: ModelSEED rxn27077
MetaNetX MNXR177972
